MLANA: innate immunity interactions
Curated in InnateDB. Organism: Homo sapiens.

- MLANA interacts with ITCH (physical association). coimmunoprecipitation, melanoma cell line, PMID 15703212; affinity chromatography technology, PMID 15703212
- NEDD4 interacts with MLANA (physical association). coimmunoprecipitation, melanoma cell line, PMID 15703212; pull down, kidney cell line, PMID 15703212; affinity chromatography technology, PMID 15703212